Reaction: L-cysteinyl-[sulfatase] + 2 a thiol + O2 = 3-oxo-L-alanyl-[sulfatase] + hydrogen sulfide + an organic disulfide + H2O
Not balanced or not checked.
Compounds:
- L-cysteinyl-[sulfatase] (MNXM1090590; rheaG:12900)
- a thiol (MNXM54; chebi:29256), H4S*, charge 0, SMILES [H]S[*]([H])([H])[H]
- O2 (MNXM735438; chebi:15379), O2, charge 0, SMILES O=O
- 3-oxo-L-alanyl-[sulfatase] (MNXM1090591; rheaG:12901)
- hydrogen sulfide (MNXM1366460; chebi:29919), HS, charge -1, SMILES [H][S-]
- an organic disulfide (MNXM729959; chebi:35489), S2*2, charge 0, SMILES [*]SS[*]
- H2O (WATER; mnx:WATER), H2O, charge 0, SMILES [H]O[H]

The same reaction in each source database:
- Rhea: L-cysteinyl-[sulfatase] + 2 a thiol + O2 = an organic disulfide + 3-oxo-L-alanyl-[sulfatase] + hydrogen sulfide + H2O + H(+)

Names: formylglycine-generating enzyme
EC numbers: 1.8.3.7 (formylglycine-generating enzyme)
Source identifiers: Rhea 51152
MetaNetX MNXR169626
